Pathway figure: New therapeutic targets arise from metabolic reprogramming in RCC
Paper: The Nephrologist’s Tumor: Basic Biology and Management of Renal Cell Carcinoma. Susie L. Hu, et al. J Am Soc Nephrol. 2016 Aug;27(8):2227-2237. PMC4978061, F1

Caption: New therapeutic targets arise from metabolic reprogramming in RCC. Novel targets for therapeutic intervention on the basis of published work, are shown in bold. Kidney cancer cells exhibit increased glucose uptake, glycolysis, and lactate production, with an associated decrease in pyruvate entering the tricarboxylic acid (TCA) cycle. These pathways can be targeted by inhibiting glucose uptake or the enzymes hexokinase, pyruvate kinase, and lactate dehydrogenase. Kidney cancer cells also exhibit alterations in glutamine metabolism to generate glutathione and reduce reactive oxygen species (ROS). This pathway can be targeted by inhibiting glutamine uptake, glutaminase, or enzymes involved in glutathione synthesis (γ-glutamylcysteine synthetase and glutathione synthetase). Kidney cancer cells also exhibit increased tryptophan metabolism, which results in increased levels of kynurenine, an immunosuppressive metabolite. The production of kynurenine can be inhibited by targeting indoleamine 2,3-diaxygenase (IDO). Reprinted from ref. with permission.
